VPS4A (vacuolar protein sorting 4 homolog A (S. cerevisiae))
Signalling relations curated in SPIKE. Organism: Homo sapiens.

Interacts with: TUBA1A [PMID 17853893]; CFTR (Y2H) [PMID 17145710]; PDCD6IP [PMID 17853893]